Ligand: CLL1
Organism: Arabidopsis thaliana

Receptors in cell-cell communication lists:
ERECTA (LRR receptor-like serine/threonine-protein kinase ERECTA): listed by PlantPhoneDB; from literature
ERL1 (LRR receptor-like serine/threonine-protein kinase ERL1): listed by PlantPhoneDB; from STRING
ERL2 (LRR receptor-like serine/threonine-protein kinase ERL2): listed by PlantPhoneDB; from STRING
TMM (Protein TOO MANY MOUTHS): listed by PlantPhoneDB; from STRING